protein translation (cap-dependent translation initiation)
Signalling relations curated in SPIKE. Organism: Homo sapiens.

- Upstream: EIF4G1 activates (+) protein translation [Marissen 1998, PMID 9819442] [Henis-Korenblit 2000, PMID 10611228]
- Upstream: EIF4G3 activates (+) protein translation [Bushell 2000, PMID 10672017] [Henis-Korenblit 2000, PMID 10611228]
- Upstream: EIF2A activates (+) protein translation [Preiss 2003, PMID 14635255]
- Upstream: EIF4B activates (+) protein translation [Preiss 2003, PMID 14635255]
- Upstream: EIF4EBP1 activates (+) protein translation [Bushell 2000, PMID 10672017]
- Upstream: EIF3J activates (+) protein translation by dephosphorylation [Bushell 2000, PMID 10672017]
- Upstream: EIF2S3 activates (+) protein translation [Preiss 2003, PMID 14635255]
- Upstream: EIF2S2 activates (+) protein translation [Preiss 2003, PMID 14635255]
- Upstream: EIF4E activates (+) protein translation [Laplante 2009, PMID 19812304]